Caption: Peptide Hormones as Systemic Regulators of Nodulation.CK associated with nodule initiation induces NIN and production of CLE-RS peptides. CLE-RS2 is also induced by nitrate via NLP4. Although CLE-RS2 participates in systemic regulation, NLP1 locally inhibits nodulation through competition with NIN for downstream regulatory elements. Processed CLE-RS peptides are transported to, and perceived in, the shoot by HAR1. HAR1 then inhibits miRNA2111 abundance to prevent negative regulation of TML, establishing AON. Nitrogen starvation responses are integrated into this pathway by CEP/CRA2 signaling, which acts antagonistically to HAR1 on miRNA2111 levels.
Paper: No Home without Hormones: How Plant Hormones Control Legume Nodule Organogenesis. Jieshun Lin, et al. Plant Commun. 2020 Sep 14;1(5):100104. PMC7747975, Figure 6
Pathway figure: Peptide Hormones as Systemic Regulators of Nodulation.CK associated with nodule initiation induces NIN and production of CLE-RS peptides
